Ligand: [125I]AB-MECA
Type: synthetic organic

Targets:
- A3 receptor [ADORA3] (agonist, full agonist; pKd 9.0-9.1; human; PMID 9933143, 10779381)
- A3 receptor [Adora3] (agonist, full agonist; pKd 8.9; rat; PMID 7929142)